Candidate Homo sapiens genes, from OCR of the figure and alias matching: SIRT1, HNF4A, FOXO1, CRTC2, SIRT2, SIRT6, HIF1A, UCP2, IDH2, SOD2, SIRT3, SIRT4

Caption: Red arrows indicate activating effects whereas blue bars denote inhibiting functions. Colored symbols show metabolic processes, genes or proteins, which are affected by the nuclear function(s) of SIRT1 or SIRT6. The involvement of certain specific sirtuins in the control of particular metabolic pathway is indicated with white oval.
Paper: Sirtuins as regulators of metabolism and healthspan. Riekelt H. Houtkooper, et al. Nat Rev Mol Cell Biol. ;13(4):225-238. PMC4872805, Figure 3
Pathway figure: Sirtuins as regulators of metabolism and healthspan
